RSL1D1 (ribosomal L1 domain containing 1)
Signalling relations curated in SPIKE. Organism: Homo sapiens.

Interacts with: MRGBP (Y2H) [PMID 17145710]; CNBP (Y2H) [PMID 17145710, 17353931]; MAP4K4 [PMID 14743216]; MAP3K14 (Y2H) [PMID 14743216, 17145710]